# O-antigen,unknown polysaccharide biosynthesis locus of Sinorhizobium meliloti (PUL0429)

Experimentally studied polysaccharide utilization locus (dbCAN-PUL).
Substrate: O-antigen,unknown polysaccharide
Direction: biosynthesis
Organism: Sinorhizobium meliloti
Genome: CP001832, 1073900-1119100
Loci: SM11_pD1002-SM11_pD1043
Evidence: sequence homology analysis
PMID: 21396969
CAZyme families: GT2,GT2,GT4,GT2
Paper: The complete genome sequence of the dominant Sinorhizobium meliloti field isolate SM11 extends the S. meliloti pan-genome. 21396969, J Biotechnol. 2011 Aug 20;155(1):20-33. doi: 10.1016/j.jbiotec.2010.12.018. Epub 2011 Mar 17.

Isolates of the symbiotic nitrogen-fixing species Sinorhizobium meliloti usually contain a chromosome and two large megaplasmids encoding functions that are absolutely required for the specific interaction of the microsymbiont with corresponding host plants leading to an effective symbiosis. The complete genome sequence, including the megaplasmids pSmeSM11c (related to pSymA) and pSmeSM11d (related to pSymB), was established for the dominant, indigenous S. meliloti strain SM11 that had been isolated during a long-term field release experiment with genetically modified S. meliloti strains. The chromosome, the largest replicon of S. meliloti SM11, is 3,908,022bp in size and codes for 3785 predicted protein coding sequences. The size of megaplasmid pSmeSM11c is 1,633,319bp and it contains 1760 predicted protein coding sequences whereas megaplasmid pSmeSM11d is 1,632,395bp in size and comprises 1548 predicted coding sequences. The gene content of the SM11 chromosome is quite similar to that of the reference strain S. meliloti Rm1021. Comparison of pSmeSM11c to pSymA of the reference strain revealed that many gene regions of these replicons are variable, supporting the assessment that pSymA is a major hot-spot for intra-specific differentiation. Plasmids pSymA and pSmeSM11c both encode unique genes. Large gene regions of pSmeSM11c are closely related to corresponding parts of Sinorhizobium medicae WSM419 plasmids. Moreover, pSmeSM11c encodes further novel gene regions, e.g. additional plasmid survival genes (partition, mobilisation and conjugative transfer genes), acdS encoding 1-aminocyclopropane-1-carboxylate deaminase involved in modulation of the phytohormone ethylene level and genes having predicted functions in degradative capabilities, stress response, amino acid metabolism and associated pathways. In contrast to Rm1021 pSymA and pSmeSM11c, megaplasmid pSymB of strain Rm1021 and pSmeSM11d are highly conserved showing extensive synteny with only few rearrangements. Most remarkably, pSmeSM11b contains a new gene cluster predicted to be involved in polysaccharide biosynthesis. Compilation of the S. meliloti SM11 genome sequence contributes to an extension of the S. meliloti pan-genome.

Genes in order:

SM11_pD1002 (wza), 57-1394 (+): transporter, TC 1.B.18.1.1
SM11_pD1003 (rmlA2), 1482-2360 (+)
SM11_pD1004 (rmlC2), 2357-2941 (+)
SM11_pD1005 (rmlB2), 2938-4005 (+)
SM11_pD1006 (rmlD2), 4002-4931 (+)
SM11_pD1007 (wzx1), 4903-6411 (+)
SM11_pD1008, 6438-7631 (-)
SM11_pD1009, 7628-8602 (-)
SM11_pD1010, 8618-9322 (-)
SM11_pD1011, 9312-10418 (-): transcription factor, ComK
SM11_pD1012, 10415-11452 (-)
SM11_pD1013, 11454-11954 (-)
SM11_pD1014, 12903-13037 (+)
SM11_pD1015, 13192-15402 (+)
SM11_pD1016, 15519-16202 (-): transporter, TC 9.B.18.1.2
SM11_pD1017, 16485-17075 (-)
SM11_pD1018, 17862-19418 (+)
SM11_pD1019, 19467-20261 (+): signal transduction protein, CbiA
SM11_pD1020, 20598-21341 (+)
SM11_pD1021, 22017-22451 (+)
SM11_pD1022, 22953-24302 (+)
SM11_pD1023, 24543-24719 (-)
SM11_pD1024, 25023-25271 (+)
SM11_pD1025, 25418-25546 (+)
SM11_pD1026, 25564-27099 (+)
SM11_pD1027, 27247-27450 (+)
SM11_pD1028, 27514-29673 (+)
SM11_pD1029 (glf), 29764-30870 (-)
SM11_pD1030, 30871-31890 (-): CAZyme, GT2_Glycos_transf_2 + GT2
SM11_pD1031, 32560-32658 (-)
SM11_pD1032, 32950-33108 (-)
SM11_pD1033, 33430-34677 (-)
SM11_pD1034, 35314-36159 (+)
SM11_pD1035, 36388-37008 (+)
SM11_pD1036, 37170-37853 (-)
SM11_pD1037, 37856-38809 (-): CAZyme, GT2_Glycos_transf_2 + GT2
SM11_pD1038 (acpP), 38825-39088 (-)
SM11_pD1039, 39139-40365 (-)
SM11_pD1040 (acsA), 40362-41954 (-): transporter, TC 4.C.1.1.4
SM11_pD1041, 41968-42840 (-)
SM11_pD1042, 43044-44273 (+): CAZyme, GT4
SM11_pD1043, 44245-45147 (+): CAZyme, GT2_Glycos_transf_2 + GT2